Drug: Citric acid monohydrate and potassium bicarbonate
KEGG drug D02120
Also called: K-lyte (TN)

Properties
Component: Citric acid monohydrate, Potassium bicarbonate

Efficacy
Supplement (potassium)

Cross-references
PubChem: 7849181
LigandBox: D02120
